Glyoxylate cycle in Delftia acidovorans (strain DSM 14801 / SPH-1)

Class: Carbohydrate metabolism

Sub-pathway: (S)-malate from isocitrate
Step 2 of 2: Malate synthase G, gene glcB (Daci_0665), UniProt A9BRF0, EC 2.3.3.9
  glyoxylate + acetyl-CoA + H2O = (S)-malate + CoA + H(+) [RHEA:18181]
  Cofactors: Mg(2+)
  Location: Cytoplasm
  Evidence for the pathway: by sequence model
